Pathway figure: A genomic strategy for the functional validation of colorectal cancer genes identifies potential therapeutic targets.
Paper: A genomic strategy for the functional validation of colorectal cancer genes identifies potential therapeutic targets. Marian Grade, et al. Int J Cancer. ;128(5):1069-1079. PMC3008507, Figure 5
Automatic matches of the figure's words to Homo sapiens gene names (unchecked): SLC26A2, TMEM126A, AK5, DHPS, CDH24, FZD10, RRM2, LRP6, UGDH, CDH1, CTNNB1, F13A1, CHST6, SNAI1, ALDH2, FZD9, FZD2, ID2, PROCR, PLEKHA6, MT-CO1, PTPN11, CDX1, JUNB, HOXB4, RASA4, GSTT2, PLK1, MGAT3, OVGP1, SLAMF1, RBL2, CD300A, RB1, LTC4S, BATF, ASGR1, IL27RA, ITM2C, P2RY2, NPPC, RND3, CCDC91, SPAG9, DOCK11, DDR2, PRRX2, LGI1, RBPMS, GTF3C2, YWHAG, MYCBP2, MMP1, EWSR1, SAMD9, PPARA, AKAP13, MAPK14, SSB, GJB2, MDFI, LZTS1, HBP1, GJB1, GTF3C1, LIF, TBP, BRF1, EIF4G1, AIF1, OCLN, KLF5, EIF4EBP1, MARCKSL1, GTF3C5, POLR3C, IL16, TUBB3, RPS6, MPZL2, KCNJ10, SEC31A, POLR3F, KITLG, EIF5, KIF20A, NPM1, RPL6, EIF3B, BTN2A1, EIF4B, GKAP1, LAT, LGALS1, GNAZ, LAT2, UCHL1, SNW1, PTPRN2, F10, ONECUT1, TMEM109, SERPINB8, PPFIA1, TRAF6, PHB2, SART3, SERPINE1, SAA1, APOH, ACTR3, NRG2, KLHDC3, PNKP, ATP10A, UMPS, FOXD1, CHEK2, WASF3, NASP, CDC42EP3, GJA1, ATP8B2

Caption: Ingenuity pathway analysis of genes deregulated as a consequence of silencing RRM2 (A and B), RPS2 (C and D), and NOL5A (E and F). Red = upregulated genes, green = downregulated genes.
